RUNX2
Type: protein
Organism: Homo sapiens
Identifier: Q13950
Protein name: Runt-related transcription factor 2

Curated causal relations that act on it:
- CTNNB1 (Catenin beta-1) up-regulates RUNX2 (indirect).
  Evidence (PMID 19175684; Homo sapiens): In-teractions between beta-catenin and runx2 play an im-portant role in bmp-9-induced osteogenic differentia-tion of mscs.
  Evidence (PMID 22298955; Homo sapiens): In-teractions between beta-catenin and runx2 play an im-portant role in bmp-9-induced osteogenic differentia-tion of mscs.
- FGF2 (Fibroblast growth factor 2) up-regulates RUNX2 (indirect).
  Evidence (PMID 15765505; Homo sapiens): Runx2 is an important mediator of the expression of bmp-2 in response to fgf stimulation in cranial bone development.
- MAPK11 (Mitogen-activated protein kinase 11) up-regulates RUNX2 (indirect).
  Evidence (PMID 20551513; Homo sapiens): Mechanistic analysis revealed that the tak1-mkk3/6-p38 mapk axis phosphorylated runx2, promoting its association with the coactivator creb-binding protein (cbp), which is re-quired to regulate osteoblast genetic programs.
- EP300 (Histone acetyltransferase p300) up-regulates the quantity of RUNX2 by acetylation.
  Evidence (PMID 22298955; Homo sapiens): Bmp-induced non-smad erk signaling pathway cooperatively regulates osteoblast differentiation, in part, through increasing the stability and transcriptional activity of runx2 or increasing runx2 acetylation by p300.
  Evidence (PMID 20851880; Homo sapiens): These results indicate that Erk signaling increases Runx2 stability and transcriptional activity, partly via increasing p300 protein levels and histone acetyltransferase activity and subsequently increasing Runx2 acetylation by p300
- DDX5 (Probable ATP-dependent RNA helicase DDX5) up-regulates RUNX2 by binding.
  Evidence (PMID 17960593; Mus musculus, C2C12 cell): P68 (ddx5) interacts with runx2 and regulates osteoblast differentiation. / p68 is a novel co-activator for runx2
- KAT6A (Histone acetyltransferase KAT6A) up-regulates RUNX2 by binding; acting in KAT6A/KAT6B.
  Evidence (PMID 11965546; Homo sapiens, T-lymphocyte, leukemia cell, lymphoma cell): Moz and morf both interact with runx2 / while morf does not acetylate runx2, its sm domain potentiates runx2-dependent transcriptional activation.
- KAT6A/KAT6B (complex: KAT6B, KAT6A) up-regulates RUNX2 by binding.
  Evidence (PMID 11965546; Homo sapiens, T-lymphocyte, leukemia cell, lymphoma cell): Moz and morf both interact with runx2 / while morf does not acetylate runx2, its sm domain potentiates runx2-dependent transcriptional activation.
- KAT6B (Histone acetyltransferase KAT6B) up-regulates RUNX2 by binding; acting in KAT6A/KAT6B.
  Evidence (PMID 11965546; Homo sapiens, T-lymphocyte, leukemia cell, lymphoma cell): Moz and morf both interact with runx2 / while morf does not acetylate runx2, its sm domain potentiates runx2-dependent transcriptional activation.
- SMAD1 (SMAD family member 1) up-regulates RUNX2 by binding.
  Evidence (PMID 22298955; Homo sapiens): Smad1 interacts with runx2 on the promoter of target genes and controls osteoblast gene expression and differentiation
- SMAD1/4 (complex: SMAD4, SMAD1) up-regulates the activity of RUNX2 by binding.
  Evidence (PMID 15573378; Homo sapiens): The Runx2 WT and deletion constructs (1 –495, 1–464, and 1–432) all physically interact with the BMP2 responsive Smad 1
- SMAD1/5/8/SMAD4 (complex: SMAD4, SMAD1/5/8) up-regulates the activity of RUNX2 by binding.
  Evidence (PMID 15573378; Homo sapiens, HeLa cell): The Runx2 WT and deletion constructs (1 –495, 1–464, and 1–432) all physically interact with the BMP2 responsive Smad 1
- WWTR1 (WW domain-containing transcription regulator protein 1) up-regulates RUNX2 by binding.
  Evidence (PMID 22153608; Homo sapiens; Runx family members play key roles in regulating mesenchymal stem cell differentiation during bone formation, and therefore the regulation of Runx activity by TAZ or YAP affects mesenchymal stem cell differentiation.): Taz binding to the transcription factor runx2 promotes osteoblast lineage specification, whereas taz binding to the transcription factor ppargamma inhibits adipogenesis.
- YAP/TAZ (protein family) up-regulates the activity of RUNX2 by binding.
  Evidence (PMID 25287865; Homo sapiens): The WW domains are essential for YAP-induced cell proliferation (261) and mediate binding of YAP/TAZ to PPxY motif-containing transcription factors such as RUNX, p73, and the cytoplasmic domain of ERBB4 or with the transcriptional cofactor WBP2
- DUSP1 (Dual specificity protein phosphatase 1) up-regulates the activity of RUNX2 by dephosphorylation at Ser118 (AELVRTDsPNFLCSV).
  Evidence (PMID 27031422; Homo sapiens): In a separate study, MKP-1 was shown to induce osteogenesis by dephosphorylating Ser125 on Runx2 isoform type II (37). MKP-1 increases RUNX2 activity and downregulates MAPK, cyclin D1 in differentiated osteoblasts inducing growth arrest and mineralization.
- PPM1D (Protein phosphatase 1D) up-regulates the activity of RUNX2 by dephosphorylation.
  Evidence (PMID 23907458; Homo sapiens): Activating dephosphorylation of RUNX2 by Wip1 increases its transcriptional activity on the Bax promoter.
- CDK1 (Cyclin-dependent kinase 1) up-regulates RUNX2 by phosphorylation at Ser465 (MVPGGDRsPSRMLPP).
  Evidence (PMID 16407259; Homo sapiens, breast cancer cell, prostate gland cancer cell): In vitro kinase assays using recombinant cdc2 kinase showed that runx2 was phosphorylated at ser(451) the cdc2 inhibitor roscovitine dose dependently inhibited in vivo runx2 dna-binding activity during mitosis and the runx2 mutant s451a exhibited lower dna-binding activity and reduced stimulation of anchorage-independent growth relative to wild type runx2.
- MAPK14 (Mitogen-activated protein kinase 14) up-regulates the activity of RUNX2 by phosphorylation.
  Evidence (PMID 20551513; Mus musculus): Mechanistic analysis revealed that the TAK1–MKK3/6–p38 MAPK axis phosphorylated Runx2, promoting its association with the coactivator CREB-binding protein (CBP), which was required to regulate osteoblast genetic programs. These findings reveal an in vivo function for p38β and establish that MAPK signaling is essential for bone formation in vivo.
- MAPK3 (Mitogen-activated protein kinase 3) up-regulates RUNX2 by phosphorylation at Ser312 (SYLSQMTsPSIHSTT), Ser294 (DPRQAQSsPPWSYDQ).
  Evidence (PMID 19801668; Homo sapiens): In this study, we identified two phosphorylation sites in runx2 at ser301 and ser319 that are required for mapk-dependent activation of runx2 transcriptional activity and osteoblast differentiation.
- DLX3 (Homeobox protein DLX-3) increases the expression of RUNX2 by transcriptional regulation (indirect).
  Evidence (PMID 17060321; Homo sapiens): Here we show that bmp2 induces dlx3, a homeodomain protein that activates runx2 gene transcription. Small interfering rna knockdown studies in osteoblasts validate that dlx3 is a potent regulator of runx2.
- DLX5 (Homeobox protein DLX-5) increases the expression of RUNX2 by transcriptional regulation (indirect).
  Evidence (PMID 22298955; Homo sapiens): Dlx5 can drive runx2 expression and osteogenic differentiation in developing cranial suture mesenchyme , indicat-ing that dlx5 can work as an upstream gene of runx2.
  Evidence (PMID 17335796; Homo sapiens): Dlx5 can drive runx2 expression and osteogenic differentiation in developing cranial suture mesenchyme.
- GAS7 (Growth arrest-specific protein 7) increases the expression of RUNX2 by transcriptional regulation (indirect).
  Evidence (PMID 23840221; Homo sapiens): Downregulation of gas7 using short-hairpin rna decreased the expression of runx2, a master regulator of osteogenesis, and its target genes (alkaline phosphatase, type i collagen, osteocalcin, and osteopontin).
- GGCX (Vitamin K-dependent gamma-carboxylase) increases the expression of RUNX2 by transcriptional regulation (indirect).
  Evidence (PMID 31539109; Rattus norvegicus): GGCX can regulate osteoporosis via promoting the TGFβ/smad signaling pathway, facilitating BMSCs osteogenic differentiation, and inhibiting BMSCs adipogenic differentiation. The transfection of pcDNA-GGCX plasmid significantly promoted BMSC cell proliferation, increased calcified nodule formation, inhibited adipogenic differentiation, enhanced ALP activity, elevated RUNX2, and OPN mRNA expressions, and upregulated TGFβ1, Smad2, and Smad7 expressions (p < 0.05).
- MKX (Homeobox protein Mohawk) increases the expression of RUNX2 by transcriptional regulation.
  Evidence (PMID 33115953; Homo sapiens, meniscus): MKX is a meniscus-enriched transcription factor. In human meniscus cells, MKX regulates the expression of meniscus marker genes, OA-related genes, and other transcription factors, including Scleraxis (SCX), SRY Box 5 (SOX5), and Runt domain-related transcription factor 2 (RUNX2).
- RUNX2 (Runt-related transcription factor 2) increases the expression of RUNX2 by transcriptional regulation (indirect).
  Evidence (PMID 11331591; Mus musculus): Together, these results suggest that the inhibition of cbfa1 transcription by TGF-_ requires both the presence of CBFA1 and CBFA1 binding to the cbfa1 promoter.
- SMAD1/5/8/SMAD4 (complex: SMAD4, SMAD1/5/8) up-regulates RUNX2 by transcriptional regulation (indirect).
  Evidence (PMID 27563484; Homo sapiens): Smad1/5/8-Smad4 complex transcribed Runx2 expression, as they complex with Runx2 to initiate other osteoblast gene expression.
  Evidence (PMID 11073979; Mus musculus, C2C12 cell): As shown in Fig. 8A, overexpression of Smad5 by itself induced Runx2 expression even in the absence of BMP-2 (lane 5). Western blot analysis also confirmed the induced level of Runx2 protein in C2C12-Sm5 cells (Fig. 8B)
- SMAD5/SMAD4 (complex: SMAD4, SMAD5) up-regulates RUNX2 by transcriptional regulation (indirect).
  Evidence (PMID 11073979; Mus musculus, C2C12 cell): As shown in Fig. 8A, overexpression of Smad5 by itself induced Runx2 expression even in the absence of BMP-2 (lane 5). Western blot analysis also confirmed the induced level of Runx2 protein in C2C12-Sm5 cells (Fig. 8B)
- SMAD8/SMAD4 (complex: SMAD9, SMAD4) up-regulates RUNX2 by transcriptional regulation (indirect).
  Evidence (PMID 27563484; Homo sapiens): Smad1/5/8-Smad4 complex transcribed Runx2 expression, as they complex with Runx2 to initiate other osteoblast gene expression.
- HDAC4 (Histone deacetylase 4) down-regulates the activity of RUNX2 by binding.
  Evidence (PMID 15537544; Chlorocebus aethiops): Here we report that HDAC4, which is expressed in prehypertrophic chondrocytes, regulates chondrocyte hypertrophy and endochondral bone formation by interacting with and inhibiting the activity of Runx2, a transcription factor necessary for chondrocyte hypertrophy.PDPK1
- SMAD3 (SMAD family member 3) down-regulates the activity of RUNX2 by binding.
  Evidence (PMID 11331591; Homo sapiens, HEK-293 cell): Tgf-beta inhibited the expression of the cbfa1 and osteocalcin genes, whose expression is controlled by cbfa1 in osteoblast-like cell lines. This inhibition was mediated by smad3, which interacts physically with cbfa1 and represses its transcriptional activity at the cbfa1-binding ose2 promoter sequence.
- YAP1 (Transcriptional coactivator YAP1) down-regulates RUNX2 by binding.
  Evidence (PMID 14765127; Homo sapiens; Regulation of Runx activity by TAZ or YAP affects mesenchymal stem cell differentiation.): Here we show that the endogenous yes-associated protein (yap), a mediator of src/yes signaling, interacts with the native runx2 protein, an osteoblast-related transcription factor, and suppresses runx2 transcriptional activity in a dose-dependent manner.
  Evidence (PMID 22153608; Homo sapiens; Regulation of Runx activity by TAZ or YAP affects mesenchymal stem cell differentiation.): Here we show that the endogenous yes-associated protein (yap), a mediator of src/yes signaling, interacts with the native runx2 protein, an osteoblast-related transcription factor, and suppresses runx2 transcriptional activity in a dose-dependent manner.
- HDAC4 (Histone deacetylase 4) down-regulates RUNX2 by deacetylation.
  Evidence (PMID 16613856; Homo sapiens): Hdac4 and hdac5 deacetylate runx2 and lead to a smurf-mediated degradation.
  Evidence (PMID 22298955; Homo sapiens): Hdac4 and hdac5 deacetylate runx2 and lead to a smurf-mediated degradation.
- HDAC4 (Histone deacetylase 4) down-regulates the activity of RUNX2 by deacetylation.
  Evidence (PMID 16613856; Homo sapiens): HDAC4 and HDAC5 deacetylate Runx2, allowing the protein to undergo Smurf-mediated degradation
- HDAC5 (Histone deacetylase 5) down-regulates RUNX2 by deacetylation.
  Evidence (PMID 16613856; Homo sapiens): Hdac4 and hdac5 deacetylate runx2 and lead to a smurf-mediated degradation
  Evidence (PMID 22298955; Homo sapiens): Hdac4 and hdac5 deacetylate runx2 and lead to a smurf-mediated degradation
- HDAC5 (Histone deacetylase 5) down-regulates the activity of RUNX2 by deacetylation.
  Evidence (PMID 16613856; Homo sapiens, HEK-293 cell): HDAC4 and HDAC5 deacetylate Runx2, allowing the protein to undergo Smurf-mediated degradation
- AKT1 (RAC-alpha serine/threonine-protein kinase) down-regulates the activity of RUNX2 by phosphorylation.
  Evidence (PMID 23389849; Homo sapiens): Here we show that Akt kinase directly phosphorylates Runx2 to regulate invasive properties of breast cancer cells.
- GSK3B (Glycogen synthase kinase-3 beta) down-regulates the activity of RUNX2 by phosphorylation.
  Evidence (PMID 17786208; Homo sapiens): Collectively, these data demonstrate that the kinase activity of GSK-3beta suppresses the Runx2 transcriptional activity. In vitro kinase assay confirmed that the Runx2 phosphorylation by GSK-3β was reduced by the S369-S373-S377 mutation ( xref ).
- TGFB1 (Transforming growth factor beta-1 proprotein) represses the expression of RUNX2 by transcriptional regulation (indirect).
  Evidence (PMID 11331591; Homo sapiens): Tgf-b caused a 50% reduction of cbfa1 mrna.
- TWIST1 (Twist-related protein 1) represses the expression of RUNX2 by transcriptional regulation (indirect).
  Evidence (PMID 21931630; Homo sapiens, mesenchymal stem cell): Using human MSCs, we discovered TWIST, a downstream target of HIF-1α, was induced under hypoxia and acted as a transcription repressor of RUNX2 through binding to the E-box located on the promoter of type 1 RUNX2.
- TWIST2 (Twist-related protein 2) represses the expression of RUNX2 by transcriptional regulation (indirect).
  Evidence (PMID 21931630; Homo sapiens, mesenchymal stem cell): Using human MSCs, we discovered TWIST, a downstream target of HIF-1α, was induced under hypoxia and acted as a transcription repressor of RUNX2 through binding to the E-box located on the promoter of type 1 RUNX2.
- SMURF1 (E3 ubiquitin-protein ligase SMURF1) down-regulates the activity of RUNX2 by ubiquitination.
  Evidence (PMID 14701828; Homo sapiens): Recently we have found that smurf1 mediates the protein degradation of the osteoblast-specific transcription factor runx2/cbfa1.
  Evidence (PMID 12738770; Homo sapiens): Smurf1 interacts directly with Cbfa1 and mediates Cbfa1 degradation in a ubiquitin- and proteasome-dependent manner.
- STUB1 (E3 ubiquitin-protein ligase CHIP) destabilizes RUNX2 by ubiquitination.
  Evidence (PMID 18541707; Homo sapiens): Here, we show that CHIP promotes Runx2 ubiquitination and degradation and thereby negatively regulates osteoblast differentiation.